IGHM (Homo sapiens): relations recorded in Comparative Toxicogenomics Database
Gene-to-gene relations here were derived automatically, often by joining two papers through a shared chemical. They need not mean that one gene acts on the other.

IGHM has its state changed by ABCB1 [PMID 23896426, 25728017]; ABCG2 [PMID 23896426, 37660740]; ALAD [PMID 16341691, 19515364, 20510440, 23896426, 30025905, 30081045]; ALDH2 [PMID 23896426, 28212632]; ATOX1 [PMID 23896426, 32278528]; ATP7A [PMID 11350187, 14985339, 15467011, 15923132, 21336677, 23345593 and 5 more]; ATP7B [PMID 16549536, 23896426, 24368744, 24522273, 32278528]; BACH1 [PMID 23896426, 36096218]; CA1 [PMID 23720494, 23896426]; CLDN3 [PMID 23053666, 23896426]; CLDN4 [PMID 23053666, 23896426]; EGF [PMID 1374684, 1381348, 1502195, 2466336, 2833705, 7543144 and 123 more]; ESR1 [PMID 1374684, 1381348, 2466336, 2833705, 7543144, 7624799 and 123 more]; GCLC [PMID 23896426]; GCLM [PMID 23896426, 25728017]; GSTT1 [PMID 23896426, 25728017]; HECTD4 [PMID 23896426, 28212632]; HSPA1B [PMID 16513158, 23896426]; IFNA1 [PMID 16005709, 23896426]; IFNA13 [PMID 16005709, 23896426]; IFNG [PMID 19306086, 23896426]; IL1A [PMID 1502195, 9278552, 23896426]; IL1B [PMID 1502195, 23896426]; IL6 [PMID 16513158, 20471814, 21333594, 23896426]; LEP [PMID 10965932, 23896426].
IGHM has its state changed by MCOLN1 [PMID 20864526, 23896426]; MIR182 [PMID 22045813, 23896426]; MIR183 [PMID 22045813, 23896426]; MIR96 [PMID 22045813, 23896426]; MT1A [PMID 22995156, 23896426]; MT2A [PMID 20303360, 21328412, 22005883, 23896426]; MTHFR [PMID 23896426, 24583748]; MYL2 [PMID 23896426, 28212632]; NBDY [PMID 23720494, 23896426]; NGB [PMID 19154338, 23896426]; PPCDC [PMID 23720494, 23896426]; PSEN1 [PMID 21239495, 23896426]; SCO1 [PMID 21563821, 23896426]; SCO2 [PMID 21563821, 23345593, 23896426]; SELENBP1 [PMID 23720494, 23896426]; SLC11A2 [PMID 12388109, 19306086, 22562489, 23896426, 25483413, 28904291]; SLC30A1 [PMID 18615482, 23896426]; SLC30A2 [PMID 17065149, 17126599, 17349999, 19494234, 19496757, 23896426]; SLC30A3 [PMID 17349999, 23896426]; SLC30A5 [PMID 17234632, 23896426]; SLC30A8 [PMID 16984975, 23896426]; SLC31A1 [PMID 23896426, 25594011, 32278528]; SLC31A2 [PMID 23896426, 24522273]; SLC39A1 [PMID 11301334, 12888280, 14525987, 15322118, 17126599, 23896426 and 1 more]; SLC39A14 [PMID 23896426, 28904291].
IGHM has its state changed by SLC39A4 [PMID 12801924, 14709598, 15322118, 17126599, 17202136, 23896426]; SLC39A6 [PMID 12839489, 17126599, 18272141, 23896426]; SLC39A8 [PMID 18390834, 22345571, 23896426, 26102734, 34822840]; SLC47A1 [PMID 23896426, 27871888]; SLC47A2 [PMID 23896426, 27871888]; SLC4A7 [PMID 17687451, 23896426]; SLC8A1 [PMID 10329968, 23896426]; SMIM1 [PMID 23720494, 23896426]; STIM1 [PMID 23896426, 24953315]; TNF [PMID 7532385, 16513158, 19306086, 22345571, 23896426]; TRPC1 [PMID 23896426, 24953315]; TRPM7 [PMID 23896426, 30770447, 32080757]; TRPV5 [PMID 23896426, 23968883]; TRPV6 [PMID 21146870, 23896426, 23968883]; VDR [PMID 19515364, 20692022, 23433214, 23896426].
IGHM is affected by (-)-demecolcine [PMID 23649840]; 2-naphthylamine [PMID 18247414]; CGP 52608 [PMID 28238834]; Copper; N-methyl-4-phenylpyridinium [PMID 24810058]; Nicotine [PMID 18247414]; Selenium [PMID 19244175]; Vincristine [PMID 23649840]; Vitamin E [PMID 19244175]; Zinc deficiency; benzo[a]pyrene [PMID 18247414, 21569818]; cadmium atom [PMID 24376830]; ethyl methanesulfonate [PMID 23649840]; formaldehyde [PMID 23649840]; lead(0); mancozeb [PMID 33396126]; methotrexate [PMID 24449571]; methyl methanesulfonate [PMID 23649840]; nickel atom; zinc sulfate [PMID 12756304].
IGHM is in a complex with RORA.